EC 2.3.1.158: phospholipid:diacylglycerol acyltransferase (BRENDA) (part 1 of 2)
Synonyms: acyl-CoA-independent phospholipid:diacylglycerol acyltransferase, CHLREDRAFT_184281, CHLREDRAFT_188937, DGTT1, DGTT2, DGTT3, diacylglycerol acyltransferase type 2, PDAT, PDAT1, PDAT1A, PDAT2, phospholipid:diacylglycerol acyltransferase, ScPDAT
KEGG pathways: Glycerolipid metabolism
MetaCyc pathways: diacylglycerol and triacylglycerol biosynthesis; phospholipid remodeling (phosphatidylcholine, yeast)

Protein:
- Arabidopsis thaliana, Crepis palaestina, Euphorbia lagascae, Ricinus communis, Helianthus annuus, Saccharomyces cerevisiae, Olea europaea, Chlamydomonas reinhardtii, Camelina sativa, Brassica napus, Linum usitatissimum, Sesamum indicum [Banas 2000, Dahlqvist 2000, Mhaske 2005, Ghosal 2007, Hernandez 2008, Dauk 2009, Yoon 2012, Yuan 2017, Xu 2018, Chellamuthu 2019, Iwasa 2016]
- three genes encoding isozymes PDAT1A and PDAT2, and PDAT1B; Ricinus communis [van Erp 2011]
- wild type and mutants lacking the acyl-CoA-independent acyltransferase activity; Saccharomyces cerevisiae [Czabany 2008]
- wild type and mutants lacking wax ester synthase/acyl-coenzyme A: DAG acyltransferase DGAT activity; Streptomyces coelicolor [Arabolaza 2008]
- A0A173GQ96 (A0A173GQ96: i.e. Lobosphaera incisa); Lobosphaera incisa [Liu 2016]
- A0A173GQ96 (i.e. Lobosphaera incisa); Lobosphaera incisa Reisigl H4301 [Liu 2016]
- A0A251VCQ4; Helianthus annuus [Xu 2018]
- CHLRE_06g299050v5 (A8INZ7), A8J110, R9YW17 (CHLRE_06g299050v5 (A8INZ7): isoform DGTT3; A8J110: isoform DGTT2; R9YW17: isoform DGTT1); Chlamydomonas reinhardtii [Hung 2013]
- LRO1 (P40345); Saccharomyces cerevisiae, Saccharomyces cerevisiae ATCC 204508 [Feng 2019, Xu 2018]
- PDAT (F2VR35); Ricinus communis [Xu 2018]
- PDAT1 (Q9FNA9); Arabidopsis thaliana [Stahl 2004, Fan 2013, BRENDA reference 758046, Aulakh 2019]
- PDAT1 (Q9FNA9), PDAT2 (Q9FYC7); Arabidopsis thaliana [Xu 2018]
- PDAT2 (V5LWK6), PDAT1 (V5LY10); Linum usitatissimum [Pan 2013]
- YALI0_E16797g (Q6C5M4) (gene pdat); Yarrowia lipolytica, Yarrowia lipolytica ATCC 20362 [Zhang 2012]

Natural substrates and products:
- acyl-CoA + 1,2-diacyl-sn-glycerol -> CoA + 1,2,3-triacylglycerol; Brassica napus, Crepis palaestina, Arabidopsis thaliana, Saccharomyces cerevisiae, Helianthus annuus, Ricinus communis, Saccharomyces cerevisiae ATCC 204508 [Xu 2018]
- phospholipid + 1,2-diacyl-sn-glycerol -> lysophospholipid + triacylglycerol; Ricinus communis, Sesamum indicum, Lobosphaera incisa, Lobosphaera incisa Reisigl H4301 [van Erp 2011, Chellamuthu 2019, Liu 2016]
- phospholipid + 1,2-diacyl-sn-glycerol -> lysophospholipid + triacylglycerol (PDAT uses membrane lipids (e.g., phospholipids and glycolipids) as the substrates for the acyl transfer reaction or hydrolysis in vivo); Chlamydomonas reinhardtii [Yoon 2012]
- phospholipid + 1,2-diacylglycerol -> lysophospholipid + triacylglycerol; Arabidopsis thaliana, Euphorbia lagascae, Saccharomyces cerevisiae, Ricinus communis, Helianthus annuus, Crepis palaestina [Banas 2000, Dahlqvist 2000, Stahl 2004]
- phospholipid + 1,2-diacylglycerol -> lysophospholipid + triacylglycerol (the enzyme plays a major role in removing ricinoleic acid and vernolic acid from phospholipids in seeds); Ricinus communis, Crepis palaestina [Banas 2000]

Substrates and products:
- PDAT shows broad substrate specificity, overview; Chlamydomonas reinhardtii [Yoon 2012]
- Saccharoymces cerevisiae PDAT also displays low DAG:DAG transacylase activity; Saccharomyces cerevisiae, Saccharomyces cerevisiae ATCC 204508 [Xu 2018]
- in the presence of alpha-linolenic acid, isoform PDAT1 produces triacylglycerol with a specific fatty acid composition. PDAT1 has the ability to synthesize trilinolenin, which is the major molecular species of triacylglycerol in flax oil; Linum usitatissimum [Pan 2013]
- in the presence of alpha-linolenic acid, isoform PDAT2 produces triacylglycerol with a specific fatty acid composition. PDAT2 has the ability to synthesize trilinolenin, which is the major molecular species of triacylglycerol in flax oil; Linum usitatissimum [Pan 2013]
- 1,2-dioleoylphosphatidylcholine + 1,2-diacylglycerol -> 1-oleoyl-2-lysophosphatidylcholine + triacylglycerol; Arabidopsis thaliana, Ricinus communis, Crepis palaestina, Saccharomyces cerevisiae, Helianthus annuus [Banas 2000, Dahlqvist 2000]
- 1,2-dioleoylphosphatidylethanolamine + 1,2-dioleoylglycerol -> 1-oleoyl-2-lysophosphatidylethanolamine + trioleoylglycerol; Saccharomyces cerevisiae [Dahlqvist 2000]
- dioleoyl-phosphatidylcholine + 1,2-diacylglycerol -> lyso-phosphatidylcholine + triacylglycerol; Saccharomyces cerevisiae [Dahlqvist 2000]
- dioleoylphosphatidylcholine + 1,2-dioleoylglycerol -> 1-oleoyl-2-lyso-phosphatidylcholine + trioleoylglycerol; Saccharomyces cerevisiae [Dahlqvist 2000]
- dioleoylphosphatidylcholine + 1-ricinoleoylglycerol -> 1-oleoyl-2-lysophosphatidylcholine + 1-ricinoleoyl-2-oleoyl-glycerol; Saccharomyces cerevisiae [Dahlqvist 2000]
- dioleoylphosphatidylcholine + 1-vernoloylglycerol -> 1-oleoyl-2-lysophosphatidylcholine + 1-vernoloyl-2-oleoylglycerol; Saccharomyces cerevisiae [Dahlqvist 2000]
- linolenoyl-phosphatidylcholine + 1,2-dilinolenoylglycerol -> lyso-phosphatidylcholine + trilinolenoylglycerol; Linum usitatissimum [Pan 2013]
- palmitoyl phospholipid + dioleoylglycerol -> 1-lysophospholipid + 1-palmitoyl-2,3-dioleoyl-sn-glycerol (70% less active in mutants lacking the acyl-CoA-independent acyltransferase activity, individual neutral lipids affects the internal structure of lipid particles); Saccharomyces cerevisiae [Czabany 2008]
- phosphatidylcholine + 1,2-diacylglycerol -> 2-lysophosphatidylcholine + triacylglycerol (lysophophatidylcholine acyltransferase activity is mainly responsible for the entry of oleate and linoleate into olive callus lipid metabolism, PDAT is involved in triacylglyceride biosynthesis); Olea europaea [Hernandez 2008]
- phosphatidylethanolamine + 1,2-diacylglycerol -> 2-lysophosphatidylethanolamine + triacylglycerol; Streptomyces coelicolor [Arabolaza 2008]
- phospholipid + 1,2-diacyl-sn-glycerol -> lysophospholipid + triacylglycerol (the enzyme is capable of using broad acyl donors such as PA, PS, PG, monogalactosyldiacylglycerol, digalactosyldiacylglycerol, and acyl-CoA. The enzyme is more likely to use unsaturated acyl donors comparing 18:0/18:1 to 18:0/18:0 phospholipids. With regard to acyl acceptors, the enzyme prefers 1,2 to 1,3-diacylglycerol, while 12:0/12:0 1,3-diacylglycerol is identified as the optimal acyl acceptor, followed by 18:1/18:1 and 18:1/16:0 1,3-diacylglycerol); Saccharomyces cerevisiae, Saccharomyces cerevisiae ATCC 204508 [Feng 2019]
- phospholipid + 1,2-diacylglycerol -> lysophospholipid + triacylglycerol (enzyme accepts acyl groups ranging from C10 to C22, activity is highly dependent on the acyl composition preferring acyl groups with several double bonds, epoxy, or hydroxy groups, enzyme has a 3fold preference for the sn-2 compared to sn-1 position of phosphatidylcholine, overview); Arabidopsis thaliana [Stahl 2004]
- phospholipid + 1,2-dipalmitoyl-sn-glycerol -> lysophospholipid + 3-acyl-1,2-dipalmitoyl-sn-glycerol (levels of triacylglyceride biosynthesis through the PDAT pathway were comparable in wild type and mutants, lacking of the acyl-coenzyme A: DAG acyltransferase activity has no effect on the PDAT activity, this is the first time that a PDAT activity has been reported for bacteria); Streptomyces coelicolor [Arabolaza 2008]
- rac-1,2-divernoleoylglycerol + 1,3-dioleoyl-sn-glycerol -> 1-oleoyl-sn-glycerol + rac-1,2-divernoleoyl-3-oleoylglycerol; Saccharomyces cerevisiae [Ghosal 2007]
- ricinoleoyl-phosphatidylcholine + 1,2-diacylglycerol -> lyso-phosphatidylcholine + triacylglycerol; Arabidopsis thaliana, Ricinus communis, Crepis palaestina, Euphorbia lagascae, Saccharomyces cerevisiae, Helianthus annuus [Banas 2000, Dahlqvist 2000]
- sn-1,2-dioleoylglycerol + sn-1,2-dioleoylglycerol -> trioleoylglycerol + sn-1-oleoylglycerol; Saccharomyces cerevisiae [Ghosal 2007]
- sn-1,2-dioleoylphosphatidylcholine + sn-1,2-dioleoylglycerol -> trioleoylglycerol + sn-1-oleoylphosphatidylcholine; Saccharomyces cerevisiae [Ghosal 2007]
- sn-1,2-dioleoylphosphatidylcholine + sn-1-oleoylglycerol -> ? + sn-1-oleoylphosphatidylcholine; Saccharomyces cerevisiae [Ghosal 2007]
- sn-1,2-dioleoylphosphatidylcholine + sn-2-oleoylglycerol -> ? + sn-1-oleoylphosphatidylcholine; Saccharomyces cerevisiae [Ghosal 2007]
- sn-1,2-dioleoylphosphatidylethanolamine + sn-1,2-dioleoylglycerol -> trioleoylglycerol + 1-oleoylphosphatidylethanolamine; Saccharomyces cerevisiae [Ghosal 2007]
- sn-1,3-dioleoylglycerol + sn-1,3-dioleoylglycerol -> trioleoylglycerol + sn-1-oleoylglycerol; Saccharomyces cerevisiae [Ghosal 2007]
- sn-2-acyl-phosphatidylcholine + 1,2-diacylglycerol -> triacylglycerol + glycerophosphocholine; Arabidopsis thaliana, Ricinus communis, Crepis palaestina, Euphorbia lagascae, Helianthus annuus [Banas 2000, Dahlqvist 2000]
- vernoloyl-phosphatidylcholine + 1,2-diacylglycerol -> lyso-phosphatidylcholine + triacylglycerol; Ricinus communis, Crepis palaestina, Euphorbia lagascae, Saccharomyces cerevisiae, Helianthus annuus [Banas 2000, Dahlqvist 2000]

Activators (+):
- alpha-linolenic acid (stimulation); Linum usitatissimum [Pan 2013]

Specific activity:
- 0.00138 µmol/min/mg (sn-1,2-distearoylphosphatidylethanolamine as substrate using the membrane bound enzyme); Saccharomyces cerevisiae [Ghosal 2007]
- 0.001399 µmol/min/mg (sn-1,2-dipalmitoylphosphatidylethanolamine as substrate using the membrane bound enzyme); Saccharomyces cerevisiae [Ghosal 2007]
- 0.002453 µmol/min/mg (sn-1,2-dilinolenoylphosphatidylethanolamine as substrate using the membrane bound enzyme); Saccharomyces cerevisiae [Ghosal 2007]
- 0.002468 µmol/min/mg (sn-1,2-dioleoylphosphatidylethanolamine as substrate using the membrane bound enzyme); Saccharomyces cerevisiae [Ghosal 2007]
- 0.002597 µmol/min/mg (sn-1,2-dilinoleoylphosphatidylethanolamine as substrate using the membrane bound enzyme); Saccharomyces cerevisiae [Ghosal 2007]

Function:
- comparison to human enzyme LCAT (EC 2.3.1.43); Saccharomyces cerevisiae [Xu 2018]
- evolution (PDAT belongs to the LCAT-like family); Chlamydomonas reinhardtii [Yoon 2012]
- evolution (phylogenetic analysis showed that plant PDAT can be grouped into four clades, two of which have one putative transmembrane domain (TMD) while the other two are predicted to be entirely soluble. The majority of PDAT in the database have the single-predicted TMD consisting of a small cytosolic N-terminus and a large C-terminal domain in the endoplasmic reticulum lumen. The N-terminal region is hydrophilic with arginine clusters similar to those observed in DGAT1); Helianthus annuus, Ricinus communis [Xu 2018]
- evolution (phylogenetic analysis shows that plant PDAT can be grouped into four clades, two of which have one putative transmembrane domain (TMD) while the other two are predicted to be entirely soluble. The majority of PDAT in the database have the single-predicted TMD consisting of a small cytosolic N-terminus and a large C-terminal domain in the endoplasmic reticulum lumen. The N-terminal region is hydrophilic with arginine clusters similar to those observed in DGAT1); Brassica napus, Crepis palaestina [Xu 2018]
- evolution (two PDAT orthologues, AtPDAT1 and AtPDAT2, with 57% amino acid sequence similarity, are identified in Arabidopsis thaliana. Phylogenetic analysis shows that plant PDAT can be grouped into four clades, two of which have one putative transmembrane domain (TMD) while the other two are predicted to be entirely soluble. The majority of PDAT in the database have the single-predicted TMD consisting of a small cytosolic N-terminus and a large C-terminal domain in the endoplasmic reticulum lumen. The N-terminal region is hydrophilic with arginine clusters similar to those observed in DGAT1); Arabidopsis thaliana [Xu 2018]
- malfunction (artificial microRNA silencing of PDAT alters the membrane lipid composition, reducing the maximum specific growth rate); Chlamydomonas reinhardtii [Yoon 2012]
- malfunction (seedlings deficient in the enzyme PDAT1 are unable to accumulate triacylglycerols after heat stress); Arabidopsis thaliana [BRENDA reference 758046]
- malfunction (the removal of the putative N-terminal transmembrane domain (TMD) in Saccharomyces cerevisiae PDAT does not affect activity); Saccharomyces cerevisiae [Xu 2018]
- malfunction LRO1 single knockout has a markedly reduced level of the coreinduced LD formation; Saccharomyces cerevisiae [Iwasa 2016]
- metabolism (different members of Camelina sativa phospholipid diacylglycerol acyltransferase family are involved in different types of stress responses in camelina seedlings, providing evidence of their roles in oil biosynthesis and regulation in camelina vegetative tissue); Camelina sativa [Yuan 2017]
- metabolism (specific role of DGAT (EC 2.3.1.20) and PDAT (EC 2.3.1.158) genes in fatty acid biosynthesis); Sesamum indicum [Chellamuthu 2019]
- metabolism (specific role of DGAT (EC 2.3.1.20) and PDAT (EC 2.3.1.158) genes in fatty acid biosynthesis, regulation, overview. DGAT catalyzes the final acylation of the sn-3 position of 1,2-diacyl-sn-glycerol (sn-1,2-DAG) to form TAG, which is the committed step in acyl-CoA-dependent TAG biosynthesis. TAG can also be synthesized through acyl-CoA-independent pathways via the catalytic action of PDAT, which catalyzes the transfer of an acyl moiety from the sn-2 position of phosphatidylcholine (PtdCho) to the sn-3 position of sn-1, 2-DAG to yield TAG. DGAT and PDAT play crucial roles in determining the flux of carbon into seed TAG); Arabidopsis thaliana [Xu 2018]
- metabolism (specific role of DGAT (EC 2.3.1.20) and PDAT (EC 2.3.1.158) genes in fatty acid biosynthesis, regulation, overview. DGAT catalyzes the final acylation of the sn-3 position of 1,2-diacyl-sn-glycerol (sn-1,2-DAG) to form TAG, which is the committed step in acyl-CoA-dependent TAG biosynthesis. TAG can also be synthesized through acyl-CoA-independent pathways via the catalytic action of PDAT, which catalyzes the transfer of an acyl moiety from the sn-2 position of phosphatidylcholine (PtdCho) to the sn-3 position of sn-1,2-DAG to yield TAG. DGAT and PDAT play crucial roles in determining the flux of carbon into seed TAG); Brassica napus, Crepis palaestina, Arabidopsis thaliana, Helianthus annuus, Ricinus communis [Xu 2018]
- metabolism (specific role of DGAT (EC 2.3.1.20) and PDAT (EC 2.3.1.158) genes in fatty acid biosynthesis, regulation, overview. DGAT catalyzes the final acylation of the sn-3 position of 1,2-diacyl-sn-glycerol (sn-1,2-DAG) to form TAG, which is the committed step in acyl-CoA-dependent TAG biosynthesis. TAG can also be synthesized through acyl-CoA-independent pathways via the catalytic action of PDAT, which catalyzes the transfer of an acyl moiety from the sn-2 position of phosphatidylcholine (PtdCho) to the sn-3 position of sn-1,2-DAG to yield TAG. PDAT and DGAT2 are the major contributors to TAG biosynthesis and their relative contributions were dependent on the yeast growth stage); Saccharomyces cerevisiae [Xu 2018]
- metabolism (the enzyme catalyses the final acylation step in triacylglycerol biosynthesis by transferring a fatty acyl moiety from a phospholipid to diacylglycerol); Camelina sativa [Yuan 2017]
- metabolism (the enzyme catalyzes the acyl-CoA-independent synthesis of triacylglycerol using membrane glycerolipids as acyl donors); Saccharomyces cerevisiae [Xu 2018]
- metabolism (the enzyme contributes to the conversion of membrane lipids into triacylglycerol in Myrmecia incisa during the nitrogen starvation stress); Lobosphaera incisa [Liu 2016]
- metabolism (the enzyme is a major determinant of triacylglycerol biosynthesis at the exponential growth stage. Overexpression of AtPDAT1 results in no effects on the fatty-acid and lipid composition, despite the fact that increased PDAT activity is observed in microsomes prepared from AtPDAT1 Arabidopsis overexpressor lines. PDAT1 is a dominant determinant in Arabidopsis seed triacylglycerol biosynthesis in the absence of DGAT1 activity); Arabidopsis thaliana [Xu 2018]
- metabolism (the enzyme is responsible for the last step of triacylglycerol synthesis in the acyl-CoA-independent pathway, catalyzing membrane lipid transformation); Saccharomyces cerevisiae [Feng 2019]
- metabolism (triacylglycerol (TAG) can be formed through acyl-CoA-independent pathways via the catalytic action of membrane-bound phospholipid:diacylglycerol acyltransferase (PDAT). Scheme for triacylglycerol (TAG) biosynthesis in developing seeds of oleaginous higher plants. Specific role of DGAT (EC 2.3.1.20) and PDAT (EC 2.3.1.158) genes in fatty acid biosynthesis, regulation, overview. DGAT catalyzes the final acylation of the sn-3 position of sn-1, 2-DAG to form TAG, which is the committed step in acyl-CoA-dependent TAG biosynthesis. TAG can also be synthesized through acyl-CoA-independent pathways via the catalytic action of PDAT, which catalyzes the transfer of an acyl moiety from the sn-2 position of phosphatidylcholine (PtdCho) to the sn-3 position of sn-1, 2-DAG to yield TAG. The gradually increased transcription levels of MiPDAT in Myrmecia incisa during the cultivation under nitrogen starvation conditions is proposed to be responsible for the decrease and increase of the phosphatidylcholine and TAG levels, respectively); Lobosphaera incisa [Liu 2016]
- metabolism the enzyme is responsible for Hepatitis C Virus core-induced lipid droplet formation in yeast; Saccharomyces cerevisiae [Iwasa 2016]
- metabolism the enzyme plays an important role in triacylglycerol synthesis; Arabidopsis thaliana [Aulakh 2019]
- physiological function (MiPDAT links triacylglycerol (TAG) accumulation with phospholipid during the course of nitrogen starvation. This enzyme transfers an acyl group from the sn-2 position of phospholipids (PLs) to the sn-3 position of diacylglycerol (DAG), yielding sn-1-lysophospholipid and TAG, respectively. The temporal and spatial evidence for MiPDAT contributing to the conversion of membrane lipids into TAG Myrmecia incisa during nitrogen starvation stress is provided, MiPDAT can use membrane phosphatidylcholine to synthesize TAG in the microalgae grown under nitrogen starvation stress); Lobosphaera incisa [Liu 2016]
- physiological function (PDAT1-mediated triacylglycerol accumulation increases heat resistance); Arabidopsis thaliana [BRENDA reference 758046]
- physiological function (expression of isoform DGTT1 complements the defect in the yeast DELTAdga1DELTAlro1 mutant that lacks the activity of triacylglycerol synthesis and leads to presence of oleic acid and lipid droplet formation); Chlamydomonas reinhardtii [Hung 2013]
- physiological function (expression of isoform DGTT2 complements the defect in the yeast DELTAdga1DELTAlro1 mutant that lacks the activity of triacylglycerol synthesis. Complementation by DGTT2 increased triacylglycerol content by 9fold); Chlamydomonas reinhardtii [Hung 2013]
- physiological function (expression of isoform DGTT3 complements the defect in the yeast DELTAdga1DELTAlro1 mutant that lacks the activity of triacylglycerol synthesis); Chlamydomonas reinhardtii [Hung 2013]
- physiological function (expression of isoform PDAT1 restores triacylglycerol synthesis in Saccharomyces cerevisiae H1246 when culturing yeast in the presence of alpha-linolenic acid); Linum usitatissimum [Pan 2013]
- physiological function (overexpression of isoform PDAT1 increases leaf triacylglycerol accumulation, leading to oil droplet overexpansion through fusion. Ectopic expression of oleosin promotes the clustering of small oil droplets. Coexpression of PDAT1 with oleosin boosts leaf triacylglycerol content by up to 6.4% of the dry weight without affecting membrane lipid composition and plant growth. PDAT1 overexpression stimulates fatty acid synthesis and increases fatty acid flux toward the prokaryotic glycerolipid pathway. In the trigalactosyldiacylglycerol1-1 mutant, defective in eukaryotic thylakoid lipid synthesis, the combined overexpression of PDAT1 with oleosin increases leaf triacylglycerol content to 8.6% of the dry weight and total leaf lipid by fourfold. In the plastidic glycerol-3-phosphate acyltransferase1 mutant, defective in the prokaryotic glycerolipid pathway, PDAT1 overexpression enhances triacylglycerol content at the expense of thylakoid membrane lipids, leading to defects in chloroplast division and thylakoid biogenesis); Arabidopsis thaliana [Fan 2013]
- physiological function (phospholipid:diacylglycerol acyltransferase (PDAT) is an acyl-CoA-independent pathway enzyme using phosphatidylcholine (PC) as the acyl donor, in which the transfer of an acyl group from the sn-2 position of phosphatidylcholine to the sn-3 position of DAG yields triacylglycerol (TAG)); Sesamum indicum [Chellamuthu 2019]
- physiological function (phospholipid:diacylglycerol acyltransferase in the green microalga Chlamydomonas reinhardtii catalyzes triacylglycerol synthesis via two pathways: transacylation of diacylglycerol with acyl groups from phospholipids and galactolipids and diacylglycerol:diacylglycerol transacylation. PDAT-mediated membrane lipid turnover and triacylglycerol synthesis is essential for vigorous growth under favorable culture conditions and for membrane lipid degradation with concomitant production of triacylglycerol for survival under stress. PDAT also possesses acyl hydrolase activities using triacylglycerols, phospholipids, galactolipids, and cholesteryl esters as substrates); Chlamydomonas reinhardtii [Yoon 2012]
- physiological function (triacylglycerol (TAG) can be formed through acyl-CoA-independent pathways via the catalytic action of membrane-bound phospholipid:diacylglycerol acyltransferase (PDAT). PDAT catalyzes the transfer of the acyl moiety at the sn-2 position of phosphatidylcholine (PtdCho) or phosphatidylethanolamine to the sn-3 position of sn-1, 2-DAG, yielding TAG and sn-1 lyso-PtdCho or sn-1 lysophosphatidylethanolamine); Brassica napus, Crepis palaestina, Arabidopsis thaliana, Saccharomyces cerevisiae, Helianthus annuus, Ricinus communis [Xu 2018]
- physiological function (upon expression of heterologous oleate 12-hydroxylase in Arabidopsis thaliana mutants deficient in phospholipid:diacylglycerol acyltransferases 1 or 2 accumulate hydroxy fatty acids and show no difference with wild-type plants. Mutants are also able to accumulate hydroxy fatty acids in seed neutral lipids. Individually, phospholipid:diacylglycerol acyltransferases 1 or 2 do not play a major role in the incorporation of hydroxy fatty acids into triacylglycerols); Arabidopsis thaliana [Dauk 2009]

Expression:
- down-regulated (drought treatment results in a reduction of CsPDAT2-B expression); Camelina sativa [Yuan 2017]
- up-regulated (Cr-PDAT is transiently upregulated in response to N deprivation. The protein expression achieves the maximum level at 3 h after the onset of N depletion from the culture medium and then gradually decreases during the following 48 h); Chlamydomonas reinhardtii [Yoon 2012]
- up-regulated (cold stress induces upregulation of CsPDAT1-A expression by 3.5fold compared to the control); Camelina sativa [Yuan 2017]
- up-regulated (cold stress induces upregulation of CsPDAT1-C expression by 2.5fold compared to the control); Camelina sativa [Yuan 2017]
- up-regulated (drought treatment results in an enhancement of CsPDAT2-A mRNAs by twofold); Camelina sativa [Yuan 2017]
- up-regulated (osmotic stress upregulates the expression of CsPDAT1-C by 3.3fold); Camelina sativa [Yuan 2017]
- up-regulated (salt stress leads to an increase in CsPDAT2-B transcript by 5.1fold); Camelina sativa [Yuan 2017]
- up-regulated (the R2R3-type MYB96 transcription factor is shown to regulate TAG biosynthesis by directly activating the expression of DGAT1 and PDAT1. DGAT1 expression is regulated by MYB96 through binding to the promoter of ABI4, whereas MYB96 regulates PDAT1 expression by directly binding to the PDAT1 promoter); Brassica napus, Crepis palaestina, Arabidopsis thaliana, Helianthus annuus, Ricinus communis [Xu 2018]
- up-regulated (the R2R3-type MYB96 transcription factor was shown to regulate TAG biosynthesis by directly activating the expression of DGAT1 and PDAT1. DGAT1 expression is regulated by MYB96 through binding to the promoter of ABI4, whereas MYB96 regulates PDAT1 expression by directly binding to the PDAT1 promoter); Saccharomyces cerevisiae [Xu 2018]
- up-regulated (variations of the phospholipid (PL) levels and the transcriptional levels of MiPDAT in Myrmecia incisa during nitrogen starvation stress, overview); Lobosphaera incisa [Liu 2016]

Localisation:
- phylogenetic analysis showed that plant PDAT can be grouped into four clades, two of which have one putative transmembrane domain (TMD) while the other two are predicted to be entirely soluble. The majority of PDAT in the database have the single-predicted TMD consisting of a small cytosolic N-terminus and a large C-terminal domain in the endoplasmic reticulum lumen. The N-terminal region is hydrophilic with arginine clusters similar to those observed in DGAT1; Crepis palaestina, Arabidopsis thaliana, Saccharomyces cerevisiae [Xu 2018]
- phylogenetic analysis shows that plant PDAT can be grouped into four clades, two of which have one putative transmembrane domain (TMD) while the other two are predicted to be entirely soluble. The majority of PDAT in the database have the single-predicted TMD consisting of a small cytosolic N-terminus and a large C-terminal domain in the endoplasmic reticulum lumen. The N-terminal region is hydrophilic with arginine clusters similar to those observed in DGAT1; Brassica napus, Helianthus annuus, Ricinus communis [Xu 2018]
- chloroplast envelope; Lobosphaera incisa [Liu 2016]
- chloroplast outer membrane; Lobosphaera incisa [Liu 2016]
- endoplasmic reticulum; Saccharomyces cerevisiae [Czabany 2008]
- endoplasmic reticulum membrane; Sesamum indicum [Chellamuthu 2019]
- lipid droplet; Sesamum indicum [Chellamuthu 2019]
- membrane; Chlamydomonas reinhardtii [Yoon 2012]
- membrane (soluble form is produced for comparison with the native membrane bound enzyme); Saccharomyces cerevisiae [Ghosal 2007]
- microsome; Arabidopsis thaliana, Ricinus communis, Helianthus annuus [Stahl 2004, van Erp 2011, Xu 2018]
- plasma membrane; Lobosphaera incisa [Liu 2016]
- soluble (SiPDAT2 does not have any transmembrane domains); Sesamum indicum [Chellamuthu 2019]

References:
[Banas 2000] Banas, A.; Dahlqvist, A.; Stahl, U.; Lenman, M.; Stymne, S. The involvement of phospholipid:diacylglycerol acyltransferases in triacylglycerol production (2000), Biochem. Soc. Trans., 28, 703-705.
[Dahlqvist 2000] Dahlqvist, A.; Stahl, U.; Lenman, M.; Banas, A.; Lee, M.; Sandager, L.; Ronne, H.; Stymne, S. Phospholipid:diacylglycerol acyltransferase: an enzyme that catalyzes the acyl-CoA-independent formation of triacylglycerol in yeast and plants (2000), Proc. Natl. Acad. Sci. USA, 97, 6487-6492.
[Stahl 2004] Stahl, U.; Carlsson, A.S.; Lenman, M.; Dahlqvist, A.; Huang, B.; Banas, W.; Banas, A.; Stymne, S. Cloning and functional characterization of a phospholipid:diacylglycerol acyltransferase from Arabidopsis (2004), Plant Physiol., 135, 1324-1335.
[Mhaske 2005] Mhaske, V.; Beldjilali, K.; Ohlrogge, J.; Pollard, M. Isolation and characterization of an Arabidopsis thaliana knockout line for phospholipid: diacylglycerol transacylase gene (At5g13640) (2005), Plant Physiol. Biochem., 43, 413-417.
[Arabolaza 2008] Arabolaza, A.; Rodriguez, E.; Altabe, S.; Alvarez, H.; Gramajo, H. Multiple pathways for triacylglycerol biosynthesis in Streptomyces coelicolor (2008), Appl. Environ. Microbiol., 74, 2573-2582.
[Ghosal 2007] Ghosal, A.; Banas, A.; Stahl, U.; Dahlqvist, A.; Lindqvist, Y.; Stymne, S. Saccharomyces cerevisiae phospholipid:diacylglycerol acyl transferase (PDAT) devoid of its membrane anchor region is a soluble and active enzyme retaining its substrate specificities (2007), Biochim. Biophys. Acta, 1771, 1457-1463.
[Czabany 2008] Czabany, T.; Wagner, A.; Zweytick, D.; Lohner, K.; Leitner, E.; Ingolic, E.; Daum, G. Structural and biochemical properties of lipid particles from the yeast Saccharomyces cerevisiae (2008), J. Biol. Chem., 283, 17065-17074.
[Hernandez 2008] Hernandez, M.L.; Guschina, I.A.; Martinez-Rivas, J.M.; Mancha, M.; Harwood, J.L. The utilization and desaturation of oleate and linoleate during glycerolipid biosynthesis in olive (Olea europaea L.) callus cultures (2008), J. Exp. Bot., 59, 2425-2435.
[Dauk 2009] Dauk, M.; Lam, P.; Smith, M. The role of diacylglycerol acyltransferase-1 and phospholipid: diacylglycerol acyltransferase-1 and -2 in the incorporation of hydroxy fatty acids into triacylglycerol in Arabidopsis thaliana expressing a castor bean oleate 12-hydroxylase gene (2009), Botany, 87, 552-560.
[Yoon 2012] Yoon, K.; Han, D.; Li, Y.; Sommerfeld, M.; Hu, Q. Phospholipid:diacylglycerol acyltransferase is a multifunctional enzyme involved in membrane lipid turnover and degradation while synthesizing triacylglycerol in the unicellular green microalga Chlamydomonas reinhardtii (2012), Plant Cell, 24, 3708-3724.
[van Erp 2011] van Erp, H.; Bates, P.D.; Burgal, J.; Shockey, J.; Browse, J. Castor phospholipid:diacylglycerol acyltransferase facilitates efficient metabolism of hydroxy fatty acids in transgenic Arabidopsis (2011), Plant Physiol., 155, 683-693.
[Zhang 2012] Zhang, H.; Damude, H.G.; Yadav, N.S. Three diacylglycerol acyltransferases contribute to oil biosynthesis and normal growth in Yarrowia lipolytica (2012), Yeast, 29, 25-38.
[Hung 2013] Hung, C.H.; Ho, M.Y.; Kanehara, K.; Nakamura, Y. Functional study of diacylglycerol acyltransferase type 2 family in Chlamydomonas reinhardtii (2013), FEBS Lett., 587, 2364-2370.
[Pan 2013] Pan, X.; Siloto, R.M.; Wickramarathna, A.D.; Mietkiewska, E.; Weselake, R.J. Identification of a pair of phospholipid:diacylglycerol acyltransferases from developing flax (Linum usitatissimum L.) seed catalyzing the selective production of trilinolenin (2013), J. Biol. Chem., 288, 24173-24188.
[Fan 2013] Fan, J.; Yan, C.; Zhang, X.; Xu, C. Dual role for phospholipid:diacylglycerol acyltransferase: enhancing fatty acid synthesis and diverting fatty acids from membrane lipids to triacylglycerol in Arabidopsis leaves (2013), Plant Cell, 25, 3506-3518.
[Feng 2019] Feng, Y.; Zhang, Y.; Ding, W.; Wu, P.; Cao, X.; Xue, S. Expanding of phospholipid diacylglycerol acyltransferase (PDAT) from Saccharomyces cerevisiae as multifunctional biocatalyst with broad acyl donor/acceptor selectivity (2019), Appl. Biochem. Biotechnol., 188, 824-835 .
[Yuan 2017] Yuan, L.; Mao, X.; Zhao, K.; Ji, X.; Ji, C.; Xue, J.; Li, R. Characterisation of phospholipid diacylglycerol acyltransferases (PDATs) from Camelina sativa and their roles in stress responses (2017), Biol. Open, 6, 1024-1034 .
[Xu 2018] Xu, Y.; Caldo, K.M.P.; Pal-Nath, D.; Ozga, J.; Lemieux, M.J.; Weselake, R.J.; Chen, G. Properties and biotechnological applications of acyl-CoA diacylglycerol acyltransferase and phospholipid diacylglycerol acyltransferase from terrestrial plants and microalgae (2018), Lipids, 53, 663-688 .
[Chellamuthu 2019] Chellamuthu, M.; Kumaresan, K.; Subramanian, S.; Muthumanickam, H. Functional analysis of sesame diacylglycerol acyltransferase and phospholipid diacylglycerol acyltransferase genes using in silico and in vitro approaches (2019), Plant Mol. Biol. Rep., 37, 146-156 .
[BRENDA reference 758046] BRENDA reference 758046 
[Aulakh 2019] Aulakh, K.; Durrett, T.P. The plastid lipase PLIP1 is critical for seed viability in diacylglycerol acyltransferase1 mutant seed (2019), Plant Physiol., 180, 1962-1974 .
[Iwasa 2016] Iwasa, S.; Sato, N.; Wang, C.W.; Cheng, Y.H.; Irokawa, H.; Hwang, G.W.; Naganuma, A.; Kuge, S. The Phospholipid diacylglycerol acyltransferase Lro1 is responsible for hepatitis C virus core-induced lipid droplet formation in a yeast model system (2016), PLoS ONE, 11, e0159324 .
[Liu 2016] Liu, X.Y.; Ouyang, L.L.; Zhou, Z.G. Phospholipid diacylglycerol acyltransferase contributes to the conversion of membrane lipids into triacylglycerol in Myrmecia incisa during the nitrogen starvation stress (2016), Sci. Rep., 6, 26610 .